Organism: Homo sapiens
Modification: phosphorylation

Substrates and sites (the sources may list a subunit or partner of the modifying enzyme):
ATF2: Thr69 [HPRD, PhosphoSite, SIGNOR, phosphoELM; PMID 20068231, 21098032]; Thr71 [HPRD, PhosphoSite, RLIMS-P, SIGNOR, Sparser, phosphoELM; PMID 20068231, 21098032]
BCL2L1: Ser49 [PhosphoSite, REACH, RLIMS-P, SIGNOR, Sparser, dbPTM; PMID 21336504, 21840391, 33498615]
CALU: Ser44 [PhosphoSite]; Ser52 [HPRD, PhosphoSite]; Thr60 [PhosphoSite]; Thr68 [PhosphoSite]; Thr177 [PhosphoSite]; Thr185 [PhosphoSite]; Thr196 [PhosphoSite]; Thr204 [PhosphoSite]; Thr254 [PhosphoSite]; Thr262 [PhosphoSite]
CASP8: Thr273 [PhosphoSite, REACH, RLIMS-P, SIGNOR, Sparser; PMID 27325299, 27462786]
CCNB1: Ser133 [HPRD, PhosphoSite, phosphoELM]
CDC25A: Thr80 [PhosphoSite, REACH, SIGNOR, Sparser; PMID 18167338, 20348946]; Ser513 [dbPTM; PMID 21376736]
CDC25C: Ser191 [KEA, NCI-PID, PhosphoNetworks, PhosphoSite, REACH, RLIMS-P, Reactome, SIGNOR, Sparser, dbPTM, phosphoELM; PMID 14968113, 27038604, 29171762]; Ser198 [HPRD, KEA, PhosphoNetworks, PhosphoSite, SIGNOR, dbPTM, phosphoELM; PMID 11897663, 14968113]; Ser216 [HPRD, KEA, PhosphoSite, REACH, SIGNOR, Sparser, phosphoELM; PMID 10557092, 11333986, 11551930, 20068231, 9278512, 9543386, 10681541, 10744722, 12941695, 15150265, 15629715, 15791647, 9278511, 9836640, 19607708]
CHEK2: Ser62 [PhosphoSite, REACH, RLIMS-P, SIGNOR, Sparser, dbPTM; PMID 16481012, 18538787, 25404613]; Thr68 [HPRD, KEA, PhosphoSite, REACH, phosphoELM; PMID 10973490, 11901158, 12242661, 12493754, 16481012]; Ser73 [PhosphoSite, REACH, RLIMS-P, SIGNOR, Sparser, dbPTM; PMID 16481012, 18538787, 25404613]
HIF1A: Ser576 [PhosphoSite, REACH, SIGNOR, Sparser, dbPTM; PMID 18519666, 26784107, 20889502]; Ser600 [PhosphoSite]; Ser657 [PhosphoSite, REACH, SIGNOR, Sparser, dbPTM; PMID 18519666, 26784107, 20889502]; Ser681 [PhosphoSite]
HSP90AB1: Ser718 [HPRD, PhosphoSite]
JUN: Ser63 [HPRD, PhosphoSite, SIGNOR, dbPTM, phosphoELM; PMID 17804415, 18650425, 18669648, 19413330, 19690332]; Ser73 [HPRD, PhosphoSite, SIGNOR, dbPTM, phosphoELM; PMID 17804415, 18650425, 15302935, 18669648]
NPM1: Ser4 [HPRD, PhosphoSite, phosphoELM]
OCLN: Ser471 [PhosphoSite]
PTEN: Thr366 [HPRD, PhosphoSite, REACH, SIGNOR, phosphoELM; PMID 20940307, 24830552]; Ser370 [HPRD, PhosphoSite, REACH, RLIMS-P, SIGNOR, dbPTM, phosphoELM; PMID 20940307, 23210979, 24830552, 12297295]
SNCA: Ser129 [HPRD, PhosphoSite, REACH, SIGNOR, Sparser, phosphoELM; PMID 19889641, 22828320, 23677647, 25009465, 26120904]
SNCB: Ser118 [HPRD, PhosphoSite, SIGNOR; PMID 19889641]
TOP2A: Thr1343 [HPRD, PhosphoSite, SIGNOR, dbPTM, phosphoELM; PMID 18062778, 17081983, 18669648]
TP53: Ser20 [HPRD, KEA, NCI-PID, PhosphoSite, REACH, RLIMS-P, Reactome, SIGNOR, Sparser, phosphoELM; PMID 10673501, 11551930, 11709713, 12242661, 12548019, 10801407, 11875057, 12111733, 15254178, 15489221, 11447225, 16481012, 16581545, 19607708, 20150912, 22852086, 23210979, 24395704, 33514736]
VRK1: Ser342 [HPRD, PhosphoSite, RLIMS-P, SIGNOR, dbPTM; PMID 19103756, 20068231]
YWHAE: Thr208 [PhosphoSite]

Enzyme: PLK3
Protein name: Serine/threonine-protein kinase PLK3